Organism: Homo sapiens
Category: Metabolite Pathway / Metabolic

Compounds and other labels in the diagram
Amino acids; Antigen; Protein

Pathway: Influenza A virus A/Singapore/INFIMH-16-0019/2016 (H3N2) live (attenuated) antigen Drug Metabolism (SMP0129542)